CGNL1 (Homo sapiens): relations recorded in Comparative Toxicogenomics Database
This database curates links between chemicals and genes. Its gene-to-gene pairs are inferred by rule, often only because both genes are linked to the same chemical, so the cited papers may not show a direct effect.

CGNL1 has its expression controlled by FGF2 [PMID 37664457]; NOG [PMID 27188386]; TGFB1 [PMID 30165855].
CGNL1 has its state changed by AQP7 [PMID 11972053, 32406909]; AQP9 [PMID 11972053, 19341753, 32406909]; AS3MT [PMID 28537708, 32406909]; CTSL [PMID 23968587, 32406909]; GSTO1 [PMID 16930657, 32406909]; PNP [PMID 12928150, 19248796, 32406909]; SLCO1B1 [PMID 16479312, 32406909].
CGNL1 is affected by 17beta-estradiol [PMID 30165855]; 2,3,7,8-tetrachlorodibenzodioxine [PMID 20106945, 21632981, 33956508, 34747641]; Arsenic Trioxide [PMID 26705709]; CGP 52608 [PMID 28238834]; N(alpha)-methyl-L-tryptophan [PMID 31054353]; aflatoxin B1 [PMID 20106945, 21632981, 21641981, 22100608, 27153756]; all-trans-retinoic acid [PMID 21934132, 23724009]; aristolochic acid A [PMID 33212167]; arsenite(3-) [PMID 32406909]; atrazine [PMID 22378314]; benzo[a]pyrene [PMID 19770486, 20106945, 21632981, 22316170, 26238291, 27901495 and 1 more]; bisphenol A [PMID 29718440, 30951980, 37567409]; caffeine [PMID 35688186]; calcitriol [PMID 16002434]; cobalt dichloride [PMID 19320972, 24386269]; copper(II) sulfate [PMID 19549813]; cyclosporin A [PMID 20106945, 25562108]; dicrotophos [PMID 28302478]; dorsomorphin [PMID 27188386]; doxorubicin [PMID 29803840]; entinostat [PMID 26272509, 27188386]; menadione [PMID 20044591]; methylmercury chloride [PMID 23179753]; nickel atom [PMID 24768652, 25583101]; panobinostat [PMID 26272509, 27188386].
CGNL1 is affected by paracetamol [PMID 29067470]; pentanal [PMID 26079696]; propanal [PMID 26079696]; quercetin [PMID 21632981]; silicon dioxide [PMID 25895662]; temozolomide [PMID 31758290]; thapsigargin [PMID 29453283]; trichostatin A [PMID 24935251, 26272509, 27188386]; triclosan [PMID 30510588]; urethane [PMID 28818685]; valproic acid [PMID 19101580, 23179753, 24383497, 24935251, 25979313, 26272509 and 4 more]; zoledronic acid [PMID 24714768].
CGNL1 is in a complex with G3BP1; RORA.